A drug

Properties:
- Formula: C24H32O4
- Exact mass: 384.2301
- Mol weight: 384.51

Efficacy:
- Cardiotonic

Name of this drug: Bufogenin (JAN/INN)
KEGG drug D01378
Also called: Resibufogenin

Comment:
- Same as: C17058

Cross-references:
- CAS: 465-39-4
- PubChem: 7848441
- ChEBI: 31319
- PDB-CCD: 6JI[PDBj]
- LigandBox: D01378
- NIKKAJI: J2.050H
